The (Bacillus Phage phi29) Portal Protein 6 (PPP6) Family (TC 1.W.6)

Transporter Classification Database family. Class 1: Channels/Pores; subclass 1.W: .

The (Bacillus Phage phi29) Portal Protein 6 (PPP6) Family The phage phi29 portal protein forms the portal vertex of the capsid (Ibarra et al. 2000Fu and Prevelige 2009; Grimes et al. 2011). This portal plays critical roles in head assembly, genome packaging, neck/tail attachment, and genome ejection. The portal protein multimerizes as a single ring-shaped homododecamer arranged around a central channel (Guasch et al. 2002; Grimes et al. 2011). It binds to the 6 packaging RNA molecules (pRNA) forming a double-ring structure which in turn binds to the ATPase gp16 hexamer, forming the active DNA-translocating motor (Xiao et al. 2005; Simpson et al. 2000). This complex is essential for the specificity of packaging from the left DNA end. Thus, it is involved in viral genome ejection through the host cell envelope and penetration into the host cytoplasm.